# Lometrexol sodium (USAN)
KEGG drug D04766

[Properties]
* Formula: C21H23N5O6. 2Na
* Exact mass: 487.1444
* Mol weight: 487.42

[Efficacy]
* Antineoplastic, Antimetabolite

[Targets]
* GART

[Pathways of the targets]
* Purine metabolism (hsa00230)
* One carbon pool by folate (hsa00670)

[Class]
* Antineoplastic
* DG02018  Antimetabolite
* DG01978  Folic acid analog

[Classification]
* Drug groups > Antineoplastic > DG02018  Antimetabolite > DG01978  Folic acid analog
* Target-based classification of drugs > Enzymes > Ligases (EC6) > GART > GART

[Cross-references]
* CAS: 120408-07-3
* PubChem: 47206581
* LigandBox: D04766
